MNXR205677: reaction in the MetaNetX namespace

Reaction: hexadecanoate (MNXM108) + O-alkylglycerone phosphate(2-) (MNXM1563904) = hexadecan-1-ol (MNXM1370881) + acyl-dihydroxyacetone phosphate (MNXM1563897)
Not balanced or not checked.
Compounds:
- hexadecanoate (MNXM108; chebi:7896), C16H31O2, charge -1, SMILES CCCCCCCCCCCCCCCC(=O)[O-]
- O-alkylglycerone phosphate(2-) (MNXM1563904; vmhM:akgp_hs), C3H4O6P*, charge -2, SMILES [*]OCC(=O)COP(=O)([O-])[O-]
- hexadecan-1-ol (MNXM1370881; chebi:16125), C16H34O, charge 0, SMILES CCCCCCCCCCCCCCCCO
- acyl-dihydroxyacetone phosphate (MNXM1563897; vmhM:adhap_hs), C4H4O7P*, charge -2, SMILES [*]C(=O)OCC(=O)COP(=O)([O-])[O-]

The same reaction in each source database:
- VMH HMR_7594: acyl-dihydroxyacetone phosphate + Hexadecanol => Hexadecanoate (n-C16:0) + O-alkylglycerone phosphate(2-)
